trpv1 (ZFIN:ZDB-GENE-030912-8)
Organism: Danio rerio
Type: Gene Ontology causal activity model

Annotated activities:
- trpv1 acts causally upstream of or within thermosensory behavior [PMID 23516290]
- trpv1 acts causally upstream of or within response to heat [PMID 23516290]